# Dimetotiazine H1 Antihistamine Smooth Muscle Relaxation Action Pathway (SMP0174953, PW176639)

Organism: Homo sapiens
Category: Metabolite Pathway / Drug Action

## Summary
Dimetotiazine is an H1-antihistamine. H1-antihistamines interfere with the agonist action of histamine at the H1 receptor and are administered to attenuate inflammatory process in order to treat conditions such as allergic rhinitis, allergic conjunctivitis, and urticaria. H1-antihistamines act on H1 receptors in T-cells to inhibit the immune response, in blood vessels to constrict dilated blood vessels, and in smooth muscles of lungs and intestines to relax those muscles. H1-antihistamines interfere with the agonist action of histamine at the H1 receptor and are administered to attenuate inflammatory process in order to treat conditions such as allergic rhinitis, allergic conjunctivitis, and urticaria. H1-antihistamines act on H1 receptors in T-cells to inhibit the immune response, in blood vessels to constrict dilated blood vessels, and in smooth muscles of lungs and intestines to relax those muscles. Allergies causes blood vessel dilation which causes swelling (edema) and fluid leakage. Dimetotiazine also inhibits the H1 histamine receptor on bronchiole smooth muscle myocytes. This normally activates the Gq signalling cascade which activates phospholipase C which catalyzes the production of Inositol 1,4,5-trisphosphate (IP3) and Diacylglycerol (DAG). Because of the inhibition, IP3 doesn't activate the release of calcium from the sarcoplasmic reticulum, and DAG doesn't activate the release of calcium into the cytosol of the endothelial cell. This causes a low concentration of calcium in the cytosol, and it, therefore, cannot bind to calmodulin.Calcium bound calmodulin is required for the activation of myosin light chain kinase. This prevents the phosphorylation of myosin light chain 3, causing an accumulation of myosin light chain 3. This causes muscle relaxation, opening up the bronchioles in the lungs, making breathing easier.

## Proteins
Protein kinase C alpha type (PRKCA, P17252); Myosin light chain kinase, smooth muscle (MYLK, Q15746); Histamine H1 receptor (HRH1, P35367); Voltage-dependent P/Q-type calcium channel subunit alpha-1A (CACNA1A, O00555); Voltage-dependent L-type calcium channel subunit beta-1 (CACNB1, Q02641); Voltage-dependent calcium channel subunit alpha-2/delta-2 (CACNA2D2, Q9NY47); Inositol 1,4,5-trisphosphate receptor type 1 (ITPR1, Q14643); Myosin light chain 3 (MYL3, P08590); Calmodulin-1 (CALM1, P0DP23); Phospholipase; Calmodulin; Kinase

## Genes in the diagram
GNAQ, PLCB1, PPP1CB

## Compounds and other labels in the diagram
Calcium; diacylglycerol; Histamine; Inhibition; Inositol 1,4,5-trisphosphate; Magnesium; Manganese; Phosphatidylinositol 4,5-bisphosphate; Protein

## References
PMID 29126136, PMID 17139284, PMID 17016423, PMID 6387510, PMID 6385987, PMID 7925473, PMID 12508121, PMID 3417683, PMID 3357795, PMID 2789520, PMID 11118617, PMID 10760467, PMID 9628581, PMID 10198165, PMID 8575746